Xu2005 - Blood Coagulation Model of Activated Factors of Extrinsic Pathway and TFPI (BioModels MODEL1806130002)

System of ODEs to describe the behaviour of the activated factors of the extrinsic pathway of blood coagulation with the addition of the TFPI-Xa complex. Mass-action kinetics used with the only exception of factor IIa production (Michaelis-Menten rate law).
Publication: Simulation of a mathematical model of the role of the TFPI in the extrinsic pathway of coagulation. | Xu C, Hu Xu X, Zeng Y, Wen Chen Y | Computers in biology and medicine , 6/ 2005 , Volume 35 , Issue 5 , pages: 435-445 , PubMed ID: 15767116 | Forensic Department of Shantou Medical College, Shantou University, Shantou 515031, China. [e-mail removed] | Blood coagulation is a complex physiological process. With the development of biochemistry and molecular biology, especially the discovery of the tissue factor pathway inhibitor (TFPI) and further research, the researches of tissue factor (TF) and TFPI have been the hot topics now. Based on this result, we provide a new concept of blood coagulation system and provide a dynamic model to describe the role of TFPI of this pathway. Through stability analysis of the equilibrium point and numerical simulations, we obtain some important conclusions. All these results may have great significance for lesions of cardiac vessels and cerebral vessels, haemophilia, DIC, thrombosis formation and malignancy.

Format: SBML (L2V4)

Annotations: isDescribedBy (1 statement); PubMed 15767116; hasTaxon (1 statement); Taxonomy Homo sapiens; isVersionOf (1 statement); Gene Ontology blood coagulation